Regulator: CDX2 (caudal type homeobox 2)
Species: Homo sapiens
Database: CollecTRI2
Regulator class: DNA-binding transcription factor
Content: signed links from curated resources and from text mining of abstracts (ExTRI2); counts in brackets are statements of an increase or a decrease

Activated targets (117):
- SLC26A3 (solute carrier family 26 member 3): ExTRI2 (2 up, 0 down); PMID 28572085, 21494671
- KLF4 (KLF transcription factor 4): ExTRI2, TRRUST, GEREDB, NTNU Curated, DoRothEA_A (9 up, 1 down); PMID 11521200, 23202735, 30733645, 15825076, 10556311
- MMP9 (matrix metallopeptidase 9): ExTRI2 (2 up, 1 down); PMID 28627695, 25171776, 31167402
- DGCR8 (DGCR8 microprocessor complex subunit): ExTRI2; PMID 31813799
- AXIN2 (axin 2): ExTRI2, TRRUST, NTNU Curated, DoRothEA_A (7 up, 0 down); PMID 23393221, 24501326, 30631044, 24814920, 26910375
- SPINT1 (serine peptidase inhibitor, Kunitz type 1): ExTRI2; PMID 30087389
- TRPC1 (transient receptor potential cation channel subfamily C member 1): ExTRI2; PMID 16282360
- UGT1A8 (UDP glucuronosyltransferase family 1 member A8): ExTRI2, HTRI, TRRUST, SIGNOR, NTNU Curated, DoRothEA_A (6 up, 0 down); PMID 15044625, 15364550, 29519853
- MUC2 (mucin 2, oligomeric mucus/gel-forming): ExTRI2, HTRI, TRRUST, SIGNOR, NTNU Curated, DoRothEA_A (18 up, 1 down); PMID 12559945, 14525978, 16118348, 26033320, 36860162, 17534889, 15316331, 15929165 and 8 more
- TRPV6 (transient receptor potential cation channel subfamily V member 6): ExTRI2; PMID 26211511
- KRT18 (keratin 18): ExTRI2; PMID 21494671
- UGT2B7 (UDP glucuronosyltransferase family 2 member B7): ExTRI2, TFactS, GEREDB, NTNU Curated (4 up, 0 down); PMID 16788384
- COX6B2 (cytochrome c oxidase subunit 6B2): ExTRI2; PMID 36250984
- EPHB2 (EPH receptor B2): ExTRI2 (2 up, 0 down); PMID 27504909, 35411225
- PCNA (proliferating cell nuclear antigen): ExTRI2, NTNU Curated (2 up, 0 down); PMID 11743638
- CCL2 (C-C motif chemokine ligand 2): ExTRI2 (2 up, 0 down); PMID 20557309
- CLDN3 (claudin 3): ExTRI2; PMID 18251778
- ACAT2 (acetyl-CoA acetyltransferase 2): ExTRI2, TRRUST, NTNU Curated (7 up, 0 down); PMID 16274362, 12518221, 27688151
- GUCY2C (guanylate cyclase 2C): ExTRI2, TRRUST, TFactS, GEREDB, NTNU Curated, DoRothEA_A (10 up, 1 down); PMID 11684084, 10889158, 16618413, 16361536, 19800103, 25101906, 30716341, 25979109 and 2 more
- UGT1A10 (UDP glucuronosyltransferase family 1 member A10): ExTRI2, HTRI, TRRUST, SIGNOR, NTNU Curated, DoRothEA_A (10 up, 0 down); PMID 15044625, 24239897, 15364550, 29519853
- MS4A12 (membrane spanning 4-domains A12): ExTRI2, GEREDB (2 up, 0 down); PMID 19781065
- PTK7 (protein tyrosine kinase 7 (inactive)): ExTRI2; PMID 21350009
- CDHR5 (cadherin related family member 5): ExTRI2 (4 up, 0 down); PMID 22202456, 34929577
- CXCL14 (C-X-C motif chemokine ligand 14): ExTRI2 (6 up, 0 down); PMID 33733587, 36928082
- HNF1A (HNF1 homeobox A): GEREDB; PMID 16788384
- IL17A (interleukin 17A): ExTRI2; PMID 34208603
- ABCC1 (ATP binding cassette subfamily C member 1 (ABCC1 blood group)): ExTRI2; PMID 25628941
- CAV1 (caveolin 1): ExTRI2; PMID 20671195
- PTH (parathyroid hormone): ExTRI2; PMID 26211511
- ELMO3 (engulfment and cell motility 3): ExTRI2, TRRUST, GEREDB, NTNU Curated (4 up, 0 down); PMID 20127720
- IL33 (interleukin 33): ExTRI2; PMID 33838073
- TFF3 (trefoil factor 3): ExTRI2, TRRUST, SIGNOR, NTNU Curated (7 up, 0 down); PMID 17182120, 21225631
- HBEGF (heparin binding EGF like growth factor): ExTRI2, TFactS, NTNU Curated (2 up, 0 down); PMID 12223343
- SI (sucrase-isomaltase): ExTRI2, TFactS, GEREDB, NTNU Curated, DoRothEA_A (20 up, 0 down); PMID 12060663, 20133952, 11408257, 9679043, 11283019, 17466947, 16480684, 16574312 and 17 more
- CLDN4 (claudin 4): ExTRI2; PMID 18251778
- ABCB1 (ATP binding cassette subfamily B member 1): ExTRI2, TRRUST, GEREDB, NTNU Curated, DoRothEA_A (11 up, 0 down); PMID 20699370, 26033320, 31659102, 27060927, 25628941, 29900672
- MTOR (mechanistic target of rapamycin kinase): ExTRI2; PMID 25628941
- FUT2 (fucosyltransferase 2 (H blood group)): ExTRI2, TRRUST, SIGNOR (4 up, 0 down); PMID 22547830
- TAL1 (TAL bHLH transcription factor 1, erythroid differentiation factor): ExTRI2, Pavlidis2021 (3 up, 0 down); PMID 28065741
- PLCG1 (phospholipase C gamma 1): ExTRI2; PMID 16973916
- CDX2 (caudal type homeobox 2): NTNU Curated (3 up, 0 down); PMID 17468517, 22326557
- CYP3A4 (cytochrome P450 family 3 subfamily A member 4): ExTRI2; PMID 22484315
- TRPC5 (transient receptor potential cation channel subfamily C member 5): ExTRI2; PMID 16282360
- NR1I2 (nuclear receptor subfamily 1 group I member 2): ExTRI2, NTNU Curated; PMID 22815676
- SMAD3 (SMAD family member 3): ExTRI2; PMID 17595234
- GSK3B (glycogen synthase kinase 3 beta): ExTRI2, TRRUST, NTNU Curated (3 up, 0 down); PMID 24501326, 23393221, 30631044, 24814920
- S100G (S100 calcium binding protein G): ExTRI2, NTNU Curated (6 up, 0 down); PMID 15217781, 8665895, 16521702, 26211511
- GCG (glucagon): ExTRI2, NTNU Curated (18 up, 0 down); PMID 9933606, 11773447, 10506141, 17901057, 14765989, 17263687, 16574312, 10094478 and 2 more
- VDR (vitamin D receptor): ExTRI2, TRRUST, GEREDB, NTNU Curated (3 up, 0 down); PMID 11450701, 16604479, 16883525, 19960008, 9933478, 12968672, 21887707, 16362455 and 39 more
- CDKN1A (cyclin dependent kinase inhibitor 1A): ExTRI2, TRRUST, TFactS, NTNU Curated (10 up, 1 down); PMID 12970742, 17468517, 32291497, 32907860
- GREM1 (gremlin 1, DAN family BMP antagonist): ExTRI2; PMID 25131200
- SLC6A1 (solute carrier family 6 member 1): ExTRI2; PMID 30250563
- BAX (BCL2 associated X, apoptosis regulator): ExTRI2 (2 up, 0 down); PMID 25738600, 28627695
- DLL1 (delta like canonical Notch ligand 1): ExTRI2 (4 up, 0 down); PMID 26568294
- APC (APC regulator of Wnt signaling pathway): ExTRI2, TRRUST, NTNU Curated (4 up, 0 down); PMID 23393221, 24501326, 9396760, 24814920
- B3GALT5 (beta-1,3-galactosyltransferase 5): ExTRI2, GEREDB, NTNU Curated (3 up, 0 down); PMID 12855703
- TLR4 (toll like receptor 4): ExTRI2, NTNU Curated (2 up, 0 down); PMID 21862578
- BMP4 (bone morphogenetic protein 4): ExTRI2, GEREDB, NTNU Curated (5 up, 0 down); PMID 19890878, 28219949
- KCNA5 (potassium voltage-gated channel subfamily A member 5): ExTRI2; PMID 11880277
- CLEC1B (C-type lectin domain family 1 member B): ExTRI2; PMID 31742327
- HIF1A (hypoxia inducible factor 1 subunit alpha): ExTRI2; PMID 25628941
- SLC15A1 (solute carrier family 15 member 1): ExTRI2, TRRUST, GEREDB, NTNU Curated, DoRothEA_A (14 up, 0 down); PMID 16616718, 19549526, 18575574, 16963449, 18583459, 16172983, 25377315
- GLB1 (galactosidase beta 1): NTNU Curated; PMID 10611160, 10677375
- CDX4 (caudal type homeobox 4): ExTRI2, NTNU Curated (4 up, 0 down); PMID 20933081
- REG4 (regenerating family member 4): ExTRI2, TRRUST, NTNU Curated, DoRothEA_A (5 up, 0 down); PMID 23133598, 26033320, 31659102, 33639844
- FABP1 (fatty acid binding protein 1): ExTRI2; PMID 16321657
- INS (insulin): ExTRI2, SIGNOR, NTNU Curated (5 up, 0 down); PMID 12783165, 16002547, 7698771, 20637099, 18274620
- CA1 (carbonic anhydrase 1): ExTRI2, TFactS, NTNU Curated (4 up, 0 down); PMID 8612644, 16185290, 9512360, 9459001
- UGT1A9 (UDP glucuronosyltransferase family 1 member A9): ExTRI2, NTNU Curated (3 up, 0 down); PMID 15044625, 29519853
- TAP1 (transporter 1, ATP binding cassette subfamily B member): NTNU Curated; PMID 10964750
- KCNA1 (potassium voltage-gated channel subfamily A member 1): ExTRI2; PMID 11880277
- MIR744 (microRNA 744): ExTRI2 (3 up, 0 down); PMID 34790744
- DPP4 (dipeptidyl peptidase 4): ExTRI2, GEREDB, NTNU Curated (6 up, 0 down); PMID 16480684, 21284881
- CLU (clusterin): ExTRI2; PMID 11123208
- FAS (Fas cell surface death receptor): ExTRI2; PMID 10964750
- BAMBI (BMP and activin membrane bound inhibitor): ExTRI2; PMID 33960108
- CDH17 (cadherin 17): ExTRI2, TRRUST, SIGNOR, GEREDB, NTNU Curated, DoRothEA_A (12 up, 0 down); PMID 20568120, 12404231, 15732140, 26033320, 16239403, 16044349, 32215766, 30733645 and 3 more
- GSTP1 (glutathione S-transferase pi 1): ExTRI2, TRRUST, NTNU Curated; PMID 22580340
- YAP1 (Yes1 associated transcriptional regulator): ExTRI2 (2 up, 0 down); PMID 31216773
- SLC5A8 (solute carrier family 5 member 8): ExTRI2, GEREDB, NTNU Curated (7 up, 0 down); PMID 19900445
- NOTCH1 (notch receptor 1): ExTRI2; PMID 22449796
- VIL1 (villin 1): SIGNOR (2 up, 0 down); PMID 19371634
- VTI1A (vesicle transport through interaction with t-SNAREs 1A): ExTRI2 (2 up, 0 down); PMID 29975781
- CDH1 (cadherin 1): ExTRI2 (5 up, 0 down); PMID 26238762, 9396760, 33621200, 20671195, 31490234
- NOX1 (NADPH oxidase 1): ExTRI2, TFactS; PMID 37224811
- ATOH1 (atonal bHLH transcription factor 1): ExTRI2, NTNU Curated (8 up, 0 down); PMID 16831200, 22449796, 21987298
- SOAT2 (sterol O-acyltransferase 2): ExTRI2; PMID 12518221, 24103759
- THRA (thyroid hormone receptor alpha): ExTRI2; PMID 36217307
- FURIN (furin, paired basic amino acid cleaving enzyme): ExTRI2, NTNU Curated; PMID 16239403
- CLDN2 (claudin 2): ExTRI2, TFactS, NTNU Curated (10 up, 2 down); PMID 11934881, 16239403, 20602571, 15389642, 29680209, 35331316, 22824143, 15350541 and 1 more
- NR1H4 (nuclear receptor subfamily 1 group H member 4): ExTRI2; PMID 25138215
- CDX1 (caudal type homeobox 1): ExTRI2, NTNU Curated (7 up, 3 down); PMID 11997022, 19725873, 23382958, 9396760, 21494671, 22285812
- KRT14 (keratin 14): ExTRI2; PMID 21494671
- DHRS9 (dehydrogenase/reductase 9): ExTRI2 (2 up, 0 down); PMID 15190067
- G6PC1 (glucose-6-phosphatase catalytic subunit 1): ExTRI2 (2 up, 0 down); PMID 12954759, 17158164
- EOMES (eomesodermin): ExTRI2; PMID 18067887
- HOXB4 (homeobox B4): ExTRI2; PMID 27755609
- PRKCA (protein kinase C alpha): ExTRI2; PMID 28219949
- LCT (lactase): ExTRI2, HTRI, TRRUST, TFactS, SIGNOR, NTNU Curated, DoRothEA_A (24 up, 0 down); PMID 9148757, 10098, 10677375, 12459179, 16480684, 17161847, 16301215, 16239403 and 7 more
- ICAM1 (intercellular adhesion molecule 1): ExTRI2; PMID 10964750
- ELF5 (E74 like ETS transcription factor 5): ExTRI2 (2 up, 0 down); PMID 20404091, 18836439
- HOXA9 (homeobox A9): ExTRI2; PMID 9396760
- CCL25 (C-C motif chemokine ligand 25): CytReg (2 up, 0 down); PMID 16517733
- ST6GALNAC1 (ST6 N-acetylgalactosaminide alpha-2,6-sialyltransferase 1): ExTRI2 (2 up, 0 down); PMID 25867765
- RETNLB (resistin like beta): ExTRI2, GEREDB (4 up, 0 down); PMID 15576623
- NEUROD1 (neuronal differentiation 1): ExTRI2; PMID 16831200
- MOK (MOK protein kinase): ExTRI2, NTNU Curated (2 up, 0 down); PMID 15327990
- CFTR (CF transmembrane conductance regulator): ExTRI2, TRRUST, NTNU Curated, Pavlidis2021, DoRothEA_A (5 up, 0 down); PMID 22671145, 19782160, 17848139, 33621200, 25631877
- IL23A (interleukin 23 subunit alpha): ExTRI2; PMID 34208603
- SLC10A2 (solute carrier family 10 member 2): ExTRI2, NTNU Curated (2 up, 0 down); PMID 22016432
- RUNX3 (RUNX family transcription factor 3): ExTRI2; PMID 37354639
- CLDN1 (claudin 1): ExTRI2, NTNU Curated (3 up, 0 down); PMID 22719836, 25381152
- ST14 (ST14 transmembrane serine protease matriptase): ExTRI2; PMID 30087389
- IRS2 (insulin receptor substrate 2): ExTRI2 (3 up, 0 down); PMID 19221108
- HEPH (hephaestin): ExTRI2, TRRUST, GEREDB, NTNU Curated (12 up, 0 down); PMID 15825077, 35963044, 36904205, 33621425
- ACTN1 (actinin alpha 1): ExTRI2; PMID 9396760
- PSMB9 (proteasome 20S subunit beta 9): ExTRI2, NTNU Curated (2 up, 0 down); PMID 10964750

Repressed targets (57):
- PTEN (phosphatase and tensin homolog): ExTRI2 (5 up, 3 down); PMID 33239678, 23546539, 22563170, 25628941, 25881601
- SNAI1 (snail family transcriptional repressor 1): ExTRI2; PMID 33239678
- CASP9 (caspase 9): ExTRI2; PMID 25628941
- KISS1 (KiSS-1 metastasis suppressor): ExTRI2 (0 up, 2 down); PMID 34026327
- ABL1 (ABL proto-oncogene 1, non-receptor tyrosine kinase): ExTRI2; PMID 20671195
- ITGA7 (integrin subunit alpha 7): ExTRI2; PMID 36051443
- SLC16A3 (solute carrier family 16 member 3): ExTRI2; PMID 36051443
- ALPP (alkaline phosphatase, placental): ExTRI2; PMID 36111038
- CDKN1B (cyclin dependent kinase inhibitor 1B): ExTRI2 (1 up, 1 down); PMID 21224344, 32907860
- MMP2 (matrix metallopeptidase 2): ExTRI2 (0 up, 4 down); PMID 28627695, 36277982, 26005051, 21626348
- IGF1R (insulin like growth factor 1 receptor): ExTRI2; PMID 20671195
- CASP3 (caspase 3): ExTRI2; PMID 25628941
- SPP1 (secreted phosphoprotein 1): ExTRI2; PMID 19212618
- POU5F1 (POU class 5 homeobox 1): ExTRI2, GEREDB, NTNU Curated (2 up, 28 down); PMID 20485553, 18067887, 20081188, 15788452, 23649632, 36111038, 23741512, 24059348 and 5 more
- HNF4A (hepatocyte nuclear factor 4 alpha): ExTRI2 (2 up, 8 down); PMID 31345929, 30733645, 19734199, 15215241, 23958315
- AKT1 (AKT serine/threonine kinase 1): ExTRI2 (0 up, 2 down); PMID 20671195, 23546539
- CCL3 (C-C motif chemokine ligand 3): ExTRI2; PMID 27067904
- COL11A1 (collagen type XI alpha 1 chain): ExTRI2 (0 up, 2 down); PMID 31938021
- SHH (sonic hedgehog signaling molecule): ExTRI2, NTNU Curated (0 up, 6 down); PMID 20199401
- RBL2 (RB transcriptional corepressor like 2): ExTRI2; PMID 32907860
- WNT3A (Wnt family member 3A): ExTRI2; PMID 19906845, 23436999, 31584928
- BCL2 (BCL2 apoptosis regulator): ExTRI2, NTNU Curated (2 up, 2 down); PMID 10692454, 28627695, 25738600
- SKP2 (S-phase kinase associated protein 2): ExTRI2; PMID 25738600
- MEP1A (meprin A subunit alpha): ExTRI2, TRRUST, IntAct, SIGNOR, NTNU Curated, DoRothEA_A (9 up, 2 down); PMID 22326557, 24814920
- ITGAV (integrin subunit alpha V): ExTRI2; PMID 36051443
- PRL (prolactin): ExTRI2; PMID 30526365
- MUC5AC (mucin 5AC, oligomeric mucus/gel-forming): ExTRI2 (0 up, 2 down); PMID 25365201, 21036460
- SMCHD1 (structural maintenance of chromosomes flexible hinge domain containing 1): ExTRI2; PMID 29900695
- TGFB1 (transforming growth factor beta 1): ExTRI2; PMID 28627695
- NANOG (Nanog homeobox): ExTRI2 (2 up, 5 down); PMID 24059348, 18067887, 15788452, 29214996, 26416882
- DSC2 (desmocollin 2): ExTRI2, HTRI, TRRUST, NTNU Curated, DoRothEA_A (4 up, 1 down); PMID 18819935, 26033320
- HOXB7 (homeobox B7): ExTRI2; PMID 26902420
- CCND1 (cyclin D1): ExTRI2, NTNU Curated (3 up, 8 down); PMID 17468517, 19106744, 20133952, 28627695, 23864778, 20568120, 25738600, 30631044 and 3 more
- CTNNB1 (catenin beta 1): ExTRI2 (0 up, 8 down); PMID 21081128, 19734199, 30631044, 15215241, 37477870, 24814920
- PLAU (plasminogen activator, urokinase): ExTRI2; PMID 28627695
- ALPI (alkaline phosphatase, intestinal): ExTRI2, GOA, NTNU Curated (2 up, 2 down); PMID 15774940
- IGF2 (insulin like growth factor 2): ExTRI2; PMID 26269116
- KRT8 (keratin 8): ExTRI2; PMID 21098565
- CBFB (core-binding factor subunit beta): ExTRI2; PMID 21903586
- CDK2 (cyclin dependent kinase 2): ExTRI2; PMID 21224344
- ACVR1 (activin A receptor type 1): ExTRI2; PMID 34490965
- ITGAM (integrin subunit alpha M): ExTRI2; PMID 33960108
- E2F7 (E2F transcription factor 7): ExTRI2; PMID 32907860
- IL12A (interleukin 12A): ExTRI2; PMID 27783115
- HES1 (hes family bHLH transcription factor 1): ExTRI2 (1 up, 1 down); PMID 22449796
- VIM (vimentin): ExTRI2; PMID 26238762
- WEE1 (WEE1 G2 checkpoint kinase): ExTRI2; PMID 32907860
- ITGB3 (integrin subunit beta 3): ExTRI2; PMID 36051443
- MYC (MYC proto-oncogene, bHLH transcription factor): ExTRI2 (1 up, 2 down); PMID 23864778, 25738600, 30631044, 31584928
- IGFBP3 (insulin like growth factor binding protein 3): ExTRI2, TRRUST, NTNU Curated (0 up, 8 down); PMID 17297462
- CCL4 (C-C motif chemokine ligand 4): ExTRI2; PMID 27067904
- TIMP1 (TIMP metallopeptidase inhibitor 1): ExTRI2; PMID 25171776
- PTGS2 (prostaglandin-endoperoxide synthase 2): ExTRI2, TRRUST, GEREDB, NTNU Curated (2 up, 13 down); PMID 15013430, 17876541, 25228975
- CDKN2A (cyclin dependent kinase inhibitor 2A): ExTRI2, NTNU Curated (0 up, 2 down); PMID 17468517
- SOX2 (SRY-box transcription factor 2): ExTRI2, NTNU Curated (5 up, 3 down); PMID 21036460, 36111038, 28091581, 22190642, 35700449
- CCL5 (C-C motif chemokine ligand 5): ExTRI2; PMID 27067904
- IAPP (islet amyloid polypeptide): NTNU Curated (1 up, 1 down); PMID 15774940

Targets with no sign in the literature, given a positive sign by the database's default rules (51):
- SLC46A1 (solute carrier family 46 member 1): ExTRI2, NTNU Curated; PMID 23313509
- HOXA10 (homeobox A10): ExTRI2; PMID 17855634
- TRIM31 (tripartite motif containing 31): ExTRI2; PMID 35985421
- MIR181A2 (microRNA 181a-2): ExTRI2; PMID 27535859
- POU2F2 (POU class 2 homeobox 2): ExTRI2; PMID 20075618
- SLC9A3 (solute carrier family 9 member A3): DoRothEA_A
- LAMC2 (laminin subunit gamma 2): ExTRI2; PMID 27333824
- TREH (trehalase): ExTRI2; PMID 14739144
- GSPT1 (G1 to S phase transition 1): TRRUST; PMID 22580340
- MUC17 (mucin 17, cell surface associated): ExTRI2, TRRUST; PMID 16737958
- SLC9A2 (solute carrier family 9 member A2): TRRUST, DoRothEA_A; PMID 11254504
- EFNB1 (ephrin B1): ExTRI2; PMID 33525395
- MGAM (maltase-glucoamylase): ExTRI2, NTNU Curated; PMID 20425755, 29762370
- UGT1A7 (UDP glucuronosyltransferase family 1 member A7): ExTRI2; PMID 15364550
- KIF3B (kinesin family member 3B): ExTRI2; PMID 20551175
- GPA33 (glycoprotein A33): ExTRI2; PMID 32215766
- RAB11A (RAB11A, member RAS oncogene family): ExTRI2; PMID 20551175
- IFNE (interferon epsilon): NTNU Curated; PMID 24348910
- SUV39H2 (SUV39H2 histone lysine methyltransferase): ExTRI2; PMID 33556426
- SLC5A1 (solute carrier family 5 member 1): ExTRI2, GEREDB, NTNU Curated; PMID 18656622
- CYP26A1 (cytochrome P450 family 26 subfamily A member 1): ExTRI2; PMID 29177441, 23436999, 19906845
- FABP6 (fatty acid binding protein 6): ExTRI2; PMID 14654244
- MSH6 (mutS homolog 6): ExTRI2; PMID 29467879
- SNAI2 (snail family transcriptional repressor 2): ExTRI2; PMID 33239678
- RET (ret proto-oncogene): ExTRI2; PMID 20671195
- HOXA5 (homeobox A5): ExTRI2; PMID 31955007
- SLC13A2 (solute carrier family 13 member 2): ExTRI2; PMID 17417665
- ZEB1 (zinc finger E-box binding homeobox 1): ExTRI2; PMID 33239678
- MALAT1 (metastasis associated lung adenocarcinoma transcript 1): ExTRI2; PMID 29740493
- UGT1A1 (UDP glucuronosyltransferase family 1 member A1): ExTRI2; PMID 34595239, 20070244
- ABCC11 (ATP binding cassette subfamily C member 11): ExTRI2; PMID 35051860
- HOTAIR (HOX transcript antisense RNA): ExTRI2; PMID 29740493
- DCTN6 (dynactin subunit 6): ExTRI2; PMID 20133952
- TRAF1 (TNF receptor associated factor 1): ExTRI2; PMID 24952347
- UGT2B17 (UDP glucuronosyltransferase family 2 member B17): TRRUST; PMID 20070244
- SMC1A (structural maintenance of chromosomes 1A): ExTRI2; PMID 20075618
- HOXB8 (homeobox B8): ExTRI2; PMID 17855634
- GJB1 (gap junction protein beta 1): ExTRI2; PMID 15350541
- CCHCR1 (coiled-coil alpha-helical rod protein 1): ExTRI2; PMID 19371634
- HAP1 (huntingtin associated protein 1): ExTRI2; PMID 27737633
- ATRX (ATRX chromatin remodeler): NTNU Curated; PMID 22240898
- UGT2B15 (UDP glucuronosyltransferase family 2 member B15): TRRUST; PMID 20070244
- FGF8 (fibroblast growth factor 8): ExTRI2; PMID 19906845
- AP2B1 (adaptor related protein complex 2 subunit beta 1): ExTRI2; PMID 33843985
- FGFR2 (fibroblast growth factor receptor 2): ExTRI2; PMID 18083014
- HOXC8 (homeobox C8): ExTRI2; PMID 9171078
- NKD1 (NKD inhibitor of Wnt signaling pathway 1): ExTRI2; PMID 32058622
- SP1 (Sp1 transcription factor): TRRUST, GEREDB; PMID 22580340, 16616718
- NLRP3 (NLR family pyrin domain containing 3): ExTRI2; PMID 35985421
- MIR181B2 (microRNA 181b-2): ExTRI2; PMID 27535859
- AMACR (alpha-methylacyl-CoA racemase): ExTRI2; PMID 33755595
